Adipogenesis
Canis familiaris pathway, WikiPathways WP1105
This pathway was inferred from Homo sapiens pathway WP236(r28133)] with a 90% conversion rate.
Classified as: fat body cell; signaling pathway pertinent to development

The different classess of factors involved in adipogenesis are shown. Adipogenesis is the process by which fat cells differentiate from predadipocytes to adipocytes (fat cells). Adipose tissue, composed of white and brown adipose tissue, is composed of adipocytes. This pathway is primarily studied to understand factors that contribute to obesity and diabetes. Transcriptional and hormonal regulators of adipocyte formation are indicated.


Also drawn, without a connecting line: DLK1; INS; CEBPA; MEF2A; GTF3A; GATA2; IGF1; CEBPB; MEF2B; FAS; GATA3; NR3C1; CEBPD; MEF2C; SLC2A4; GATA4; GH1; PPARA; MEF2D; PLIN (PLIN1); WNT1; TGFB1; PPARG; SREBF1; LPL; WNT5B; PRLR; PPARD; MBNL1; PPARGC1A; WNT10B; RXRA; NCOA1; UCP1; NDN; RXRG; NR2F1; LIPE; RARA; RORA; NR1H3; NRIP1; CREB1; NCOR1; NCOR2; LEP; IRS1; ADIPOQ; IRS2; IL6; IRS3L; TNF; IRS4; BMP1; FOXO1; CNTFR; E2F1; STAT1; LIF; RETN; BMP2; FOXC2 (LOC102153219); LIFR; E2F4; STAT2; MIF; CFD; BMP3; IL6ST; RBL1; STAT3; MIXL1; ADFP (PLIN2); GDF10; OSM; RBL2; STAT5A; CDKN1A; PNPLA3; SOCS1; BMP4; CTNNB1; RB1; STAT5B; SERPINE1; AGT; SOCS3; SMAD3; STAT6; PTGIS; NAMPT; TRIB3; KLF5; ASIP; DVL1; HIF1A; SCD; SPOCK1; KLF6; DDIT3; HNF1A; CUGBP1 (CELF1); SP1; BSCL2; KLF7; NCOA2; FRZB; TWIST1; GADD45A; LMNA; KLF15; FZD1; AHR; LOC486804 (CYP26A1); SFRP4; GADD45B; AGPAT2; CISD1; LOC483120 (CYP26B1); HMGA1; ZMPSTE24; EGR2; WWTR1; PCK1; ID3; LPIN1; EBF1; PCK2; LPIN2; EPAS1; LPIN3

Gene products (130): STAT5A, LPIN2, DDIT3, WNT5B, RORA, NR3C1, FOXO1, MIXL1, DVL1, SOCS1, KLF6, BMP4, IRS1, OSM, ID3, AGT, KLF7, PPARG, KLF15, IGF1, ADIPOQ, RARA, NR2F1, SPOCK1, ASIP, WNT1, INS, STAT2, SOCS3, STAT5B, EBF1, CNTFR, LOC102153219, GDF10, MEF2D, CTNNB1, PTGIS, PNPLA3, PRLR, IRS2, LPL, SFRP4, PLIN2, HNF1A, NCOR2, SP1, CEBPB, HIF1A, BMP2, LMNA, NCOR1, CISD1, DLK1, SREBF1, HMGA1, PCK2, GATA2, MIF, MEF2A, NCOA1, NRIP1, EGR2, RBL1, AHR, CFD, CEBPD, UCP1, PLIN1, WWTR1, MBNL1, FZD1, ZMPSTE24, NDN, PPARA, TWIST1, GADD45B, AGPAT2, BSCL2, GADD45A, PCK1, NAMPT, SERPINE1, BMP1, NCOA2, FAS, E2F1, TNF, TRIB3, CEBPA, WNT10B, GATA3, RBL2, TGFB1, STAT6, LIPE, SMAD3, SLC2A4, CYP26B1, NR1H3, RB1, GTF3A, RXRG, PPARGC1A, LPIN3, LIF, EPAS1, LPIN1, IRS4, STAT3, FRZB, GATA4, RXRA, LIFR, KLF5, LEP, PPARD, IL6ST, MEF2B, GH1, CELF1, BMP3, CYP26A1, IL6, CDKN1A, MEF2C, RETN, CREB1, SCD, STAT1, E2F4

Diagram labels: Preadipocyte; Differentiated adipocyte; Fully Differentiated Adipocyte Markers; Inhibitors of Preadipocyte to Adipocyte Transition; Growth Factors/Hormones; Transcription Factors/Modulators; Insulin Action Genes; Adipocyte Secretory Products; Miscellaneous; Possible Lipodystrophy Genes
References:
- Rosen ED et al. (2000) Molecular regulation of adipogenesis. Annu Rev Cell Dev Biol. PMID 11031233